Organism: Homo sapiens
Source: CORUM
Cell line: HeLa cells
Purification: coimmunoprecipitation
Reference: PMID 21402792

Subunits (5):
- DYNLL1 (dynein light chain LC8-type 1): Dynein light chain 1, cytoplasmic
- KNSTRN (kinetochore localized astrin (SPAG5) binding protein): Small kinetochore-associated protein
- PLK1 (polo like kinase 1): Serine/threonine-protein kinase PLK1
- SGO2 (shugoshin 2): Shugoshin 2
- SPAG5 (sperm associated antigen 5): Sperm-associated antigen 5

Complex: Astrin-kinastrin complex
Functions: regulation of attachment of spindle microtubules to kinetochore
